Reaction: GTP 3',8-cyclase [(8S)-3',8-cyclo-7,8-dihydroguanosine 5'-triphosphate-forming]
KEGG reaction R09394

Equation:
GTP + S-Adenosyl-L-methionine + Reduced acceptor <=> (8S)-3',8-Cyclo-7,8-dihydroguanosine 5'-triphosphate + 5'-Deoxyadenosine + L-Methionine + Acceptor

Compounds:
- S-Adenosyl-L-methionine (C00019, C15H22N6O5S)
- Acceptor (C00028)
- Reduced acceptor (C00030)
- GTP (C00044, C10H16N5O14P3)
- L-Methionine (C00073, C5H11NO2S)
- 5'-Deoxyadenosine (C05198, C10H13N5O3)
- (8S)-3',8-Cyclo-7,8-dihydroguanosine 5'-triphosphate (C21310, C10H16N5O14P3)

Substrate-product pairs:
- GTP / (8S)-3',8-Cyclo-7,8-dihydroguanosine 5'-triphosphate (RC03420)

Pathways:
- Folate biosynthesis (map00790)
- Metabolic pathways (map01100)
- Biosynthesis of cofactors (map01240)

Modules:
- Molybdenum cofactor biosynthesis, GTP => molybdenum cofactor (M00880)

Enzymes:
- and (EC 4.1.99.22)

Orthologs:
- GTP 3',8-cyclase (moaA, CNX2, K03639): human MOCS1; Arabidopsis CNX2; E. coli moaA
- GTP 3',8-cyclase / cyclic pyranopterin monophosphate synthase (MOCS1, K20967): human MOCS1

Cross-references:
- RHEA: 49579
